1,2-propanediol degradation in Leptotrichia buccalis (strain ATCC 14201 / DSM 1135 / JCM 12969 / NCTC 10249 / C-1013-b)

Class: Polyol metabolism

Member: Phosphate propanoyltransferase, gene pduL (Lebu_0073), UniProt C7NCT6, EC 2.3.1.222
  propanoyl-CoA + phosphate = propanoyl phosphate + CoA [RHEA:28046]
  Cofactors: Zn(2+)
  Location: Bacterial microcompartment
  Function: Involved in 1,2-propanediol (1,2-PD) utilization within the bacterial microcompartment (BMC) dedicated to 1,2-PD degradation by catalyzing the conversion of propanoyl-CoA to propanoyl-phosphate.
